General roles of deubiquitinases

Organism: Plasmodium falciparum 3D7
Source: Malaria Parasite Metabolic Pathways (MPMP)

Roles in the map and the genes that fill them:
- DUB: PF3D7_0104300 (ubiquitin carboxyl-terminal hydrolase 1, putative)
- DUB: PF3D7_0413900 (ubiquitin carboxyl-terminal hydrolase 13, putative)
- DUB: PF3D7_0516700 (ubiquitin carboxyl-terminal hydrolase 2, putative)
- DUB: PF3D7_0527200 (ubiquitin carboxyl-terminal hydrolase 14)
- DUB: PF3D7_0630600 (deubiquitinating enzyme mindy, putative)
- DUB: PF3D7_0722300 (ubiquitin carboxyl-terminal hydrolase, putative); PF3D7_0726500 (ubiquitin carboxyl-terminal hydrolase, putative); PF3D7_1414700 (ubiquitin carboxyl-terminal hydrolase, putative)
- DUB: PF3D7_1117100 (ubiquitin carboxyl-terminal hydrolase uch54)
- DUB: PF3D7_1460400 (ubiquitin carboxyl-terminal hydrolase isozyme L3)
- E3: PF3D7_0312100 (E3 ubiquitin-protein ligase, putative); PF3D7_0316900 (E3 ubiquitin-protein ligase, putative); PF3D7_0707700 (E3 ubiquitin-protein ligase, putative)
- E3: PF3D7_0319100 (E3 ubiquitin-protein ligase RBX1, putative)
- E3: PF3D7_0627300 (E3 ubiquitin-protein ligase RNF5, putative)
- E3: PF3D7_0628100 (hect domain-containing protein 1, putative)
- E3: PF3D7_0704600 (HECT-type E3 ubiquitin ligase UT)
- E3: PF3D7_1119400 (ubiquitin-protein ligase, putative)
- HECT-like E3 ubiquitin ligase, putative: PF3D7_0826100
- polyubiquitin: PF3D7_1211800
- ribosomal protein s27a, putative: PF3D7_1402500
- ubiquitin: PF3D7_0815700 (apicoplast ubiquitin-like protein aubl)
- ubiquitin: PF3D7_0922100 (ubiquitin-like protein, putative); PF3D7_1132000 (ubiquitin-like protein, putative); PF3D7_1314800 (ubiquitin-like protein, putative)
- ubiquitin-60S ribosomal protein L40: PF3D7_1365900

Category: Biochemistry > Post-translational - Ubiquitin-dependent processes
